morin
Danio rerio, Comparative Toxicogenomics Database, MeSH C008548

Interactions in context:
- morin inhibits the reaction [butylparaben results in decreased expression of INS mRNA] (PMID 37632306)
- morin inhibits the reaction [butylparaben results in increased expression of PCK1 mRNA] (PMID 37632306)

Effects on cell and tissue processes:
- morin inhibits the reaction [butylparaben results in increased apoptotic process], in Insulin-Secreting Cells (PMID 37632306)
- morin results in increased chemosensory behavior (PMID 29499247)
- morin inhibits the reaction [[butylparaben affects glutathione metabolic process] which results in decreased abundance of Glutathione], in Insulin-Secreting Cells (PMID 37632306)
- morin inhibits the reaction [butylparaben results in increased lipid oxidation], in Insulin-Secreting Cells (PMID 37632306)
- morin inhibits the reaction [butylparaben results in increased negative regulation of heart rate], in Heart (PMID 37632306)
- morin results in increased positive regulation of locomotion involved in locomotory behavior (PMID 29499247)
- morin inhibits the reaction [[butylparaben affects reactive oxygen species metabolic process] which results in increased abundance of Reactive Oxygen Species], in Insulin-Secreting Cells (PMID 37632306)
- morin inhibits the reaction [[butylparaben results in increased superoxide anion generation] which results in increased abundance of Superoxides], in Insulin-Secreting Cells (PMID 37632306)
